EC 3.1.1.74: cutinase (BRENDA) (part 4 of 10)
Reaction: cutin + H2O = 2 cutin monomers
Variants in Thermobifida cellulosilytica: R19S/R29N/A30V (site-directed mutagenesis, mutation of isozyme Cut2 to the analogue residue of isozyme Cut1, the mutant shows increased catalytic efficiency with 4-nitrophenyl ester substrates compared to the wild-type enzyme) [Herrero Acero 2013]; R29N (site-directed mutagenesis, mutation of isozyme Cut2 to the analogue residue of isozyme Cut1, the mutant shows increased catalytic efficiency with polyethyleneterephthalate and higher kcat/KM values on soluble substrates compared to the wild-type enzyme) [Herrero Acero 2013]; R29N/A30V (site-directed mutagenesis, mutation of isozyme Cut2 to the analogue residue of isozyme Cut1, the mutant shows increased catalytic efficiency with polyethyleneterephthalate and higher kcat/KM values on soluble substrates compared to the wild-type enzyme) [Herrero Acero 2013]; fusion of enzyme to the class II hydrophobins HFB4 and HFB7 or the pseudo-class I hydrophobin HFB9b. The fusion enzymes exhibit decreased kcat values on soluble substrates and strongly decreased the hydrophilicity of glass but cause only small changes in the hydrophobicity of polyethylene terephthalate. Upon fusion to HFB4 or HFB7, the hydrolysis of polyethylene terephthalate is enhanced over16fold over the level with the free enzyme. Fusion with the non-class II hydrophobin HFB9b does not increase the rate of hydrolysis over that of the enzyme-hydrophobin mixture, but HFB9b performs best when polyethylene terephthalate is preincubated with the hydrophobins before enzyme treatment. The pattern of hydrolysis by the fusion shows an increase in the concentration of the product mono(2-hydroxyethyl) terephthalate relative to that of the main product, terephthalic acid [Ribitsch 2015]
Subunits in Thermobifida cellulosilytica: cutinase isozyme structure comparisons of cutinases, overview [Herrero Acero 2011]
pH optimum in Thermobifida cellulosilytica: 7 (assay at) [Herrero Acero 2011, Herrero Acero 2013]
Temperature optimum in Thermobifida cellulosilytica: 25 °C (assay at) [Herrero Acero 2011, Herrero Acero 2013]
Crystal structure in Thermobifida cellulosilytica: homology modeling of structure [Pellis 2016]
Cloning in Thermobifida cellulosilytica: recombinant expression in Escherichia coli strain BL21-Gold(DE3) [Herrero Acero 2013]; expressed in Pichia pastoris. No significant differences between the expression of native Thc_Cut1 and of two glycosylation site knock out mutants (Thc_Cut1_koAsn and Thc_Cut1_koST) concerning the total extracellular protein concentration and volumetric activity are observed [Gamerith 2017]
Purification in Thermobifida cellulosilytica: recombinant enzyme from Escherichia coli strain BL21-Gold(DE3) [Herrero Acero 2013]
Application in Thermobifida cellulosilytica: degradation (fusion of enzyme to the class II hydrophobins HFB4 and HFB7 or the pseudo-class I hydrophobin HFB9b. Upon fusion to HFB4 or HFB7, the hydrolysis of polyethylene terephthalate is enhanced over16fold over the level with the free enzyme) [Ribitsch 2015]; synthesis (use of enzyme for polycondensation. Under thin film conditions the covalently immobilized enzyme catalyzes the synthesis of oligoesters of dimetil adipate with different polyols leading to Mw of about 1900 and Mn of about 1000. Immobilized Cut1 retains 37% of hydrolytic activity) [Pellis 2016]
Names used in Thermobifida cellulosilytica: Cut1 [Herrero Acero 2011, Chen 2013]; Cut2 [Herrero Acero 2011, Danso 2018]; cutinase 1 [Chen 2013, Gamerith 2017]; cutinase 2 [Chen 2013]; Thc_Cut1 [Herrero Acero 2013]; Thc_Cut2 [Herrero Acero 2013]

Protein in Humicola insolens: native enzyme and mutant myHiC with increased activity and decreased surfactanct sensitivity [Ternstrom 2005]; studied in [Nielsen 2005, Hunsen 2008, Hunsen 2007, Pio 2009, Baker 2012, Chen 2013]; recombinantly expressed in Aspergillus oryzae [Nielsen 2007]; gene hic [Kazenwadel 2012]; A0A075B5G4 [Shirke 2017, Hong 2019]
Natural substrates and products in Humicola insolens: cutin + H2O -> cutin monomers [Chen 2013]; cutinases are capable of catalyzing esterification and transesterification [Chen 2013]
Substrates and products in Humicola insolens: beta-butyrolactone -> ? (ring-opening polymerizations) [Hunsen 2008]; delta-valerolactone -> ? (ring-opening polymerizations) [Hunsen 2008]; epsilon-caprolactone -> ? (ring-opening polymerizations) [Hunsen 2008]; omega-pentadecalactone -> ? (ring-opening polymerizations) [Hunsen 2008]; 1,4-butanediol + adipic acid -> ? (polycondensation reaction, degree of polymerization is 13) [Hunsen 2007]; 1,4-cyclohexanedimethanol + adipic acid -> ? (polycondensation reaction, degree of polymerization is 16) [Hunsen 2007]; 1,4-cyclohexanedimethanol + sebacic acid -> ? (polycondensation reaction, degree of polymerization is 61) [Hunsen 2007]; 1,4-cyclohexanedimethanol + suberic acid -> ? (polycondensation reaction, degree of polymerization is 18) [Hunsen 2007]; 1,4-cyclohexanedimethanol + succinic acid -> ? (polycondensation reaction, degree of polymerization is 4) [Hunsen 2007]; 1,8-octanediol + adipic acid -> ? (polycondensation reaction, degree of polymerization is 47) [Hunsen 2007]; shows promising activity in polymerization reactions [Pio 2009]; 4-nitrophenyl butyrate + H2O -> 4-nitrophenol + butyrate [Baker 2012, Kazenwadel 2012]; the cutinase demonstrates enhanced poly(epsilon-caprolactone) hydrolysis at high temperatures and under all pH value. The cutinase shows activity on 4-nitrophenyl butyrate [Baker 2012]; 4-mercapto-1-butanol + methyl acrylate -> 4-mercaptobutyl acrylic ester + methanol (besides two minor Michael-addition by-products, 6-mercaptobutyl acrylic ester is identified as the main product with the thiol as the functional end group) [Kazenwadel 2012]; 4-mercapto-1-butanol + methyl methacrylate -> 4-mercaptobutyl methacrylic ester + methanol [Kazenwadel 2012]; 4-nitrophenyl octanoate + H2O -> 4-nitrophenol + octanoate [Kazenwadel 2012]; 4-nitrophenyl palmitate + H2O -> 4-nitrophenol + palmitate (low activity) [Kazenwadel 2012]; 6-mercapto-1-hexanol + methyl acrylate -> 6-mercaptohexyl acrylic ester (besides two minor Michael-addition by-products, 6-mercaptohexyl acrylic ester is identified as the main product with the thiol as the functional end group) [Kazenwadel 2012]; 6-mercapto-1-hexanol + methyl methacrylate -> 6-mercaptohexyl methacrylic ester [Kazenwadel 2012]; 6-mercapto-1-hexanol + methyl propionate -> 6-mercaptohexyl propionic ester [Kazenwadel 2012]; applying methyl methacrylate, transesterification with 6-mercapto-1-hexanol is significantly lower compared to transesterification of methyl acrylate with 6-mercapto-1-hexanol [Kazenwadel 2012]
Substrates and products in Humicola insolens: tributyrin + H2O -> ? [Kazenwadel 2012]; tricaprylin + H2O -> ? [Kazenwadel 2012]; triolein + H2O -> ? [Kazenwadel 2012]; enzyme additionally shows cellulose acetate deacylation activity [Shirke 2017]; poly(ethyl acrylate) + H2O -> poly(acrylic acid) + ethanol [Hong 2019]; poly(methyl acrylate) + H2O -> poly(acrylic acid) + methanol [Hong 2019]
Inhibitors (-) in Humicola insolens: Sodium dodecyl sulfate (competitive, detailed study of interaction with enzyme. At molar ratio of SDS:enzyme of about 10, formation of aggregates which include more than one protein molecule. At higher concentration of SDS, denaturation of protein, denatured state of enzyme is unusually compact) [Nielsen 2005]; 6-mercaptohexyl acrylic ester (product inhibition) [Kazenwadel 2012]; methanol (inhibits the transesterification reaction of the enzyme) [Kazenwadel 2012]
KM in Humicola insolens: comparison of kinetics of cutinases from different organisms, overview [Baker 2012]; 0.0025 mM for 4-nitrophenyl butyrate (pH 7.5, 25°C) [Baker 2012]; 0.207 mM for 4-nitrophenyl octanoate (pH 7.5, 30°C, recombinant enzyme) [Kazenwadel 2012]; 0.454 mM for 4-nitrophenyl butyrate (pH 7.5, 30°C, recombinant enzyme) [Kazenwadel 2012]; 2.246 mM for 4-nitrophenyl palmitate (pH 7.5, 30°C, recombinant enzyme) [Kazenwadel 2012]
kcat in Humicola insolens: 0.072 s-1 for 4-nitrophenyl butyrate (pH 7.5, 25°C) [Baker 2012]; 18 s-1 for 4-nitrophenyl palmitate (pH 7.5, 30°C, recombinant enzyme) [Kazenwadel 2012]; 172 s-1 for triolein (pH 7.5, 30°C, recombinant enzyme) [Kazenwadel 2012]; 187 s-1 for 4-nitrophenyl octanoate (pH 7.5, 30°C, recombinant enzyme) [Kazenwadel 2012]; 191 s-1 for 4-nitrophenyl butyrate (pH 7.5, 30°C, recombinant enzyme) [Kazenwadel 2012]; 238 s-1 for tributyrin (pH 7.5, 30°C, recombinant enzyme) [Kazenwadel 2012]; 509 s-1 for tricaprylin (pH 7.5, 30°C, recombinant enzyme) [Kazenwadel 2012]
kcat/KM in Humicola insolens: 0.029 mM-1 s-1 for 4-nitrophenyl butyrate (pH 7.5, 25°C) [Baker 2012]; 6.2 mM-1 s-1 for 4-nitrophenyl palmitate (pH 7.5, 30°C, recombinant enzyme) [Kazenwadel 2012]; 402 mM-1 s-1 for 4-nitrophenyl butyrate (pH 7.5, 30°C, recombinant enzyme) [Kazenwadel 2012]; 900 mM-1 s-1 for 4-nitrophenyl octanoate (pH 7.5, 30°C, recombinant enzyme) [Kazenwadel 2012]
Function in Humicola insolens: physiological function (cutinases are hydrolytic enzymes that share properties of lipases and esterases, they are active regardless of the presence of an interface) [Pio 2009]; biophysical parameters of cutinase as a function of pH, overview [Baker 2012]; evolution (cutinases are serine hydrolases that belong to the alpha/beta-hydrolase superfamily, which is divided into 2 eukaryotic and one prokaryotic subgroup, phylogenetic tree, overview. They possess a classical Ser-His-Asp catalytic triad, in which the catalytic serine is exposed to solvent. Because cutinases lack the hydrophobic lid that covers the active site serine in true lipases, the cutinase active site is large enough to accommodate the high-molecular-weight substrate cutin, and some of them can also hydrolyse high-molecular-weight synthetic polyesters) [Chen 2013]; malfunction (specific inhibition of the enzyme blocks infectivity in several pathogen/host systems) [Chen 2013]; the enzyme possesses a classical Ser-His-Asp catalytic triad, in which the catalytic serine is exposed to solvent [Chen 2013]; physiological function (role of cutinase in the infection of plants by fungi. Fungal spores landing on the plant cuticle respond to cutin monomers by expressing cutinase) [Chen 2013]
Localisation in Humicola insolens: extracellular [Hunsen 2007, Chen 2013]
Variants in Humicola insolens: mutant myHiC, obtained by localised random mutagenesis, shows increased activity and decreased surfactanct sensitivity [Ternstrom 2005]; because the organism has a low but significant FAE activity, it may be easier to introduce a high level of FAE activity in cutinases through point mutations [Pio 2009]; establishment of immobilized cutinase as a novel biocatalyst for the synthesis of functionalized acryclic esters by transesterification with transesterification of methyl acrylate with 6-mercapto-1-hexanol at a high molar ratio in a solvent free system as model reaction, overview [Kazenwadel 2012]; I36N/F70S (mutant engineered for cellulose acetate deacetylation, almost 2fold improvement in catalytic efficiency with both cellulose acetate and 4-nitrophenyl butanoate) [Shirke 2017]; I36S/F70A (mutant engineered for cellulose acetate deacetylation, 2fold improvement in catalytic efficiency with cellulose acetate and 4-nitrophenyl butanoate) [Shirke 2017]
pH optimum in Humicola insolens: 7.5-8 (assay at) [Baker 2012]; 7.5 (assay at) [Kazenwadel 2012]; 8.5 [Hong 2019]
pH range in Humicola insolens: 5-9 (has activity superior to lipases) [Pio 2009]; 3-8 [Baker 2012]
Temperature optimum in Humicola insolens: 70 °C (epsilon-caprolactone ring-opening polymerizations) [Hunsen 2008]; 70 °C (immobilized enzyme) [Hunsen 2007]; 25 °C (assay at) [Baker 2012]; 30 °C (hydrolysis of triacylglyceride substrates) [Kazenwadel 2012]; 40 °C (transesterification with substrate 6-mercapto-1-hexanol) [Kazenwadel 2012]
Temperature range in Humicola insolens: 60-80 °C (60°C: about 25% of maximal activity, 80°C: less than 10% of maximal activity) [Hunsen 2008]; 50 °C [Hong 2019]
pH stability in Humicola insolens: the enzyme is unstable and functions poorly at high temperatures as well as at acidic pH conditions, biophysical parameters of cutinase as a function of pH, overview [Baker 2012]
Thermal stability in Humicola insolens: thermal stability of Humicola insolens cutinase in aqueous SDS. SDS stabilizes noticeably against irreversible aggregation [Nielsen 2007]; the enzyme is unstable and functions poorly at high temperatures as well as at acidic pH conditions, differential scanning calorimetry thermograms of cutinase, overview [Baker 2012]; 22-60 °C (purified recombinant enzyme, stable up to 50°C with over 90% residual activity after 48 h of incubation, while the stability strongly decreases when incubated at 60°C) [Kazenwadel 2012]
Stability in Humicola insolens: in bis(2-ethylhexyl) sodium sulfosuccinate reverse micelles, enzyme unfolds with mono-exponential rates, indicating a two-state process. After unfolding in reverse micelles, enzyme is less destabilised than in guanidinium hydrochloride-denatured state, which is supported by fluorescence data. NMR studies indicate a molten globule structure [Ternstrom 2005]
Cloning in Humicola insolens: gene hic, recombinant expression in Pichia pastoris strain X-33 and secretion to the culture medium [Kazenwadel 2012]
Purification in Humicola insolens: recombinant enzyme from Pichia pastoris strain X-33culture supernatant by tangential flow filtration and filter cell-based ultrafiltration [Kazenwadel 2012]
Application in Humicola insolens: industry (useful as biocatalysts in systems involving hydrolysis, esterification, and transesterification reactions) [Pio 2009]; industry (useful as biocatalysts in systems involving hydrolysis, esterification, and transesterification reactions. Displays a stability profile that is well-fitted to the industrial process) [Pio 2009]; degradation (biotechnological applications of cutinases for synthetic polyester degradation) [Baker 2012]; synthesis (immobilized cutinase HiC from the ascomycete Humicola insolens is applied as a biocatalyst for the synthesis of functionalized acryclic esters by transesterification using transesterification of methyl acrylate with 6-mercapto-1-hexanol at a high molar ratio in a solvent free system as a model reaction) [Kazenwadel 2012]; degradation (enzyme decreases the turbidity of poly(methyl acrylate) and poly(ethyl acrylate) dispersions) [Hong 2019]
Names used in Humicola insolens: cutin hydrolase [Pio 2009]; cutinase [Pio 2009]; HIc [Kazenwadel 2012]

Protein in Colletotrichum gloeosporioides: CUTA (P11373) [Nyon 2008, Nyon 2009, Chin 2013]; CUTA (P11373) (the organism harbors one cutinase) [Chen 2013]; studied in [Seman 2014]
Natural substrates and products in Colletotrichum gloeosporioides: cutin + H2O -> cutin monomers [Chen 2013]; cutinases are capable of catalyzing esterification and transesterification [Chen 2013]
Substrates and products in Colletotrichum gloeosporioides: during its catalytic cycle, cutinase undergoes a significant conformational rearrangement converting the loop bearing the histidine from an inactive conformation, in which the histidine of the triad is solvent exposed, to an active conformation, in which the triad assumes a classic configuration. Major difference between the structures is in the position of the loop connecting beta5 and alpha5 (Gly196Phe205 in Glomerella cingulata cutinase and Gly180Leu189 in Fusarium solani cutinase). Consequence of the repositioning of the loop is that the active-site regions of the enzymes differ substantially in the location of the putative catalytic histidine (His188 of Fusarium solani cutinase and His204 of Glomerella cingulata cutinase) [Nyon 2009]; 4-nitrophenyl acetate + H2O -> 4-nitrophenol + acetate (low activity) [Seman 2014]; 4-nitrophenyl butyrate + H2O -> 4-nitrophenol + butyrate (low activity) [Seman 2014]; 4-nitrophenyl caprylate + H2O -> 4-nitrophenol + caprylate (high activity) [Seman 2014]; 4-nitrophenyl laurate + H2O -> 4-nitrophenol + laurate (high activity) [Seman 2014]; 4-nitrophenyl myristate + H2O -> 4-nitrophenol + myristate (high activity) [Seman 2014]; 4-nitrophenyl laurate + H2O -> 4-nitrophenol + laurate [Chin 2013]; 4-nitrophenyl myristate + H2O -> 4-nitrophenol + myristate [Chin 2013]; 4-nitrophenyl palmitate + H2O -> 4-nitrophenol + palmitate [Chin 2013]
Metals and ions in Colletotrichum gloeosporioides: Ca2+ (slight activation at 1 mM) [Seman 2014]; the enzyme activity is poorly or not affected by 1 mM Li+, K+, Co2+, and Zn2+ [Seman 2014]; Na+ (slight activation at 1 mM) [Seman 2014]
Inhibitors (-) in Colletotrichum gloeosporioides: 3-phenylthio-1,1,1-trifluoropropan-2-one [Nyon 2008]; diethyl-p-nitrophenyl phosphate [Nyon 2008]; crystallization and preliminary X-ray analysis of cutinase-inhibitor complexes [Nyon 2008]; 3-phenethylthio-1,1,1-trifluoropropan-2-one [Nyon 2009]; Diethyl p-nitrophenyl phosphate (E600) [Nyon 2009]; Fe2+ (slight inhibition at 1 mM) [Seman 2014]; Mg2+ (slight inhibition at 1 mM) [Seman 2014]; Mn2+ (slight inhibition at 1 mM) [Seman 2014]
KM in Colletotrichum gloeosporioides: Michaelis-Menten kinetics [Seman 2014]; 7.14 mM for 4-nitrophenyl laurate (pH 8.0, 25°C, recombinant enzyme) [Seman 2014]; 7.24 mM for 4-nitrophenyl caprylate (pH 8.0, 25°C, recombinant enzyme) [Seman 2014]; 7.25 mM for 4-nitrophenyl myristate (pH 8.0, 25°C, recombinant enzyme) [Seman 2014]; 20 mM for 4-nitrophenyl butyrate (pH 8.0, 25°C, recombinant enzyme) [Seman 2014]; 63 mM for 4-nitrophenyl acetate (pH 8.0, 25°C, recombinant enzyme) [Seman 2014]
kcat/KM in Colletotrichum gloeosporioides: 0.48 mM-1 s-1 for 4-nitrophenyl acetate (pH 8.0, 25°C, recombinant enzyme) [Seman 2014]; 2.2 mM-1 s-1 for 4-nitrophenyl butyrate (pH 8.0, 25°C, recombinant enzyme) [Seman 2014]; 6.14 mM-1 s-1 for 4-nitrophenyl laurate (pH 8.0, 25°C, recombinant enzyme) [Seman 2014]; 6.4 mM-1 s-1 for 4-nitrophenyl myristate (pH 8.0, 25°C, recombinant enzyme) [Seman 2014]; 7.7 mM-1 s-1 for 4-nitrophenyl caprylate (pH 8.0, 25°C, recombinant enzyme) [Seman 2014]
Specific activity in Colletotrichum gloeosporioides: 114 µmol/min/mg (purified recombinant enzyme, pH 8.0, 25°C) [Seman 2014]
Function in Colletotrichum gloeosporioides: evolution (cutinases are serine hydrolases that belong to the alpha/beta-hydrolase superfamily, which is divided into 2 eukaryotic and one prokaryotic subgroup, phylogenetic tree, overview. They possess a classical Ser-His-Asp catalytic triad, in which the catalytic serine is exposed to solvent. Because cutinases lack the hydrophobic lid that covers the active site serine in true lipases, the cutinase active site is large enough to accommodate the high-molecular-weight substrate cutin, and some of them can also hydrolyse high-molecular-weight synthetic polyesters) [Chen 2013]; malfunction (specific inhibition of the enzyme blocks infectivity in several pathogen/host systems) [Chen 2013]; the enzyme possesses a classical Ser-His-Asp catalytic triad, in which the catalytic serine is exposed to solvent [Chen 2013]; the enzyme possesses a classical Ser-His-Asp catalytic triad, in which the catalytic serine is exposed to solvent. The conformation of the Glomerella cingulata catalytic triad appears to cycle between an inactive form and an active form during catalysis. In the uninhibited structure, the histidine residue that forms the center of the catalytic triad is positioned outside of the active site, and does not interact with the remainder of the triad, catalytic serine and catalytic aspartate. In addition, there is a small helix in the vicinity of the active site that places the catalytic serine in a deep hole in a deep pocketwithin the active site [Chen 2013]; physiological function (role of cutinase in the infection of plants by fungi. Fungal spores landing on the plant cuticle respond to cutin monomers by expressing cutinase) [Chen 2013]; evolution (residues N168, Q170 an N171 of Glomerella cingulata are highly conserved with all cutinases of fungal phytopathogens) [Chin 2013]
Expression in Colletotrichum gloeosporioides: up-regulated (the recombinant enzyme is induced with 0.5% v/v methanol in basal salt medium at pH 5.0 and 28°C) [Seman 2014]
Localisation in Colletotrichum gloeosporioides: extracellular [Nyon 2008, Nyon 2009, Chen 2013]
Variants in Colletotrichum gloeosporioides: H204N (site-directed mutant, constructed, overexpressed, and purified) [Nyon 2009]; H204N (is catalytically inactive. Is not covalently modified by a 4fold excess of diethyl p-nitrophenyl phosphate, in contrast to the wild-type) [Nyon 2009]; L172K (site-directed mutagenesis, compared to the wild-type enzyme, the mutant exhibits higher enzymatic performance towards phenyl ester substrates of longer carbon chain length, yet its thermal stability is inversely affected) [Chin 2013]; N177D (site-directed mutagenesis, the mutation aims to alter the surface electrostatics as well as to remove a potentially deamidation-prone asparagine residue. The mutant is more resilient to temperature increase with a 2.7fold increase in half-life at 50°C, accompanied by an increase in optimal temperature, as compared with wild-type enzyme, while the activity at 25°C is not compromised) [Chin 2013]; N177D/L172K (site-directed mutagenesis, the double mutant shows enhanced activity towards phenyl ester substrates and enhanced thermal stability) [Chin 2013]
Subunits in Colletotrichum gloeosporioides: monomer [Nyon 2009]; x * 25000, SDS-PAGE [Seman 2014]; x * 39000, recombinant His-tagged enzyme, SDS-PAGE [Chin 2013]
Molecular weight in Colletotrichum gloeosporioides: 21010 Da (after preincubation with 20 mM diethyl p-nitrophenyl phosphate, the peak at 21010 Da represents the nonmodified H204N mutant, mass spectrometry) [Nyon 2009]; 21010 Da (H204N site-directed mutant, mass spectrometry) [Nyon 2009]; 21010 Da (H204N mutant, mass spectrometry) [Nyon 2009]; 21030 Da (wild type, mass spectrometry) [Nyon 2009]; 21030 Da (wild-type, mass spectrometry) [Nyon 2009]; 21170 Da (after preincubation with 20 mM diethyl p-nitrophenyl phosphate, the peak at 21168 Da represents the covalently modified wild-type cutinase, mass spectrometry) [Nyon 2009]; 25000 Da (x * 25000, SDS-PAGE) [Seman 2014]; 39000 Da (x * 39000, recombinant His-tagged enzyme, SDS-PAGE) [Chin 2013]
pH optimum in Colletotrichum gloeosporioides: 8 [Seman 2014]
Temperature optimum in Colletotrichum gloeosporioides: 25 °C [Seman 2014]; 25 °C (recombinant wild-type enzyme) [Chin 2013]; 30 °C (recombinant mutant N177D) [Chin 2013]
pH stability in Colletotrichum gloeosporioides: 6-11 (recombinant enzyme, 25°C, stable at) [Seman 2014]
Thermal stability in Colletotrichum gloeosporioides: 50 °C (recombinant enzyme, pH 8.0, 30 min, stable at) [Seman 2014]; 50 °C (purified wild-type enzyme and mutant L172K retain 10% activity after 2 h, mutant N177D retains 30% activity after 2 h with half-life of 30 min) [Chin 2013]
Crystal structure in Colletotrichum gloeosporioides: crystallization and preliminary X-ray analysis of cutinase-inhibitor complexes, resolution beyond 1.6 A [Nyon 2008]; in the absence and in the presence of the inhibitors diethyl p-nitrophenyl phosphate (belongs to space group P21) and 3-phenethylthio-1,1,1-trifluoropropan-2-one (belongs to space group P212121), to resolutions of 2.6 and 2.3 A, respectively. Apo-cutinase, 1.9 A resolution, belongs to space group P41212 with one subunit in the asymmetric unit with unit cell parameters a = 60, b = 60, c = 86 A, respectively. The catalytic triad (Ser136, Asp191, and His204) adopts an unusual configuration with the putative essential histidine His204 swung out of the active site into a position where it is unable to participate in catalysis, with the imidazole ring 11 A away from its expected position [Nyon 2009]; PDB IDs: two inhibited structures 3DEA and 3DD5 and one uninhibited structure 3DCN [Chen 2013]
Cloning in Colletotrichum gloeosporioides: cloned and overexpressed in Escherichia coli [Nyon 2008]; expressed in Escherichia coli strain Origami B(DE3) [Nyon 2009]; mutant H204N overexpressed in Escherichia coli Origami B(DE3) [Nyon 2009]; high-level overexpression of Glomerella cingulata cutinase, with a cutinase production of 3800 mg/l and an activity of 434 U/ml, in dense cultures of Pichia pastoris strain X-33 grown under fed-batch conditions, method evaluation, overview [Seman 2014]; sequence comparisons, functional recombinant expression of His-tagged wild-type and mutant enzymes in Escherichia coli strain Origami B (DE3) [Chin 2013]
Purification in Colletotrichum gloeosporioides: by ion-exchange chromatography [Nyon 2009]; recombinant enzyme partially 293fold from Pichia pastoris strain X-33 by ultrafiltration [Seman 2014]; recombinant His-tagged wild-type and mutant enzymes from Escherichia coli strain Origami B (DE3) by nickel affinity chromatography, tag cleavage by recombinant enterokinase, and anion exchange chromatography [Chin 2013]
Names used in Colletotrichum gloeosporioides: cutinase [Nyon 2008, Nyon 2009]

Protein in Alternaria brassicicola: CUTAB1 (P41744) (DSM 62008) [Koschorreck 2010]; studied in [Baker 2012]; gene cut1, the organism harbors four cutinases [Chen 2013]
Natural substrates and products in Alternaria brassicicola: cutin + H2O -> cutin monomers [Chen 2013]; cutinases are capable of catalyzing esterification and transesterification [Chen 2013]
Substrates and products in Alternaria brassicicola: 4-nitrophenyl butyrate + H2O -> 4-nitrophenol + butyrate [Koschorreck 2010, Baker 2012]; 4-nitrophenyl palmitate + H2O -> 4-nitrophenol + palmitate [Koschorreck 2010]; ethyl butyrate + H2O -> butyric acid + ethanol [Koschorreck 2010]; ethyl caprylate + H2O -> caprylic acid + ethanol [Koschorreck 2010]; methyl acetate + H2O -> acetic acid + methanol [Koschorreck 2010]; methyl butyrate + H2O -> butyric acid + methanol [Koschorreck 2010]; methyl caproate + H2O -> caproic acid + methanol [Koschorreck 2010]; methyl caprylate + H2O -> caprylic acid + methanol [Koschorreck 2010]; methyl decanoate + H2O -> decanoic acid + methanol [Koschorreck 2010]; methyl laurate + H2O -> lauric acid + methanol [Koschorreck 2010]; methyl myristate + H2O -> myristic acid + methanol [Koschorreck 2010]; methyl propionate + H2O -> propionic acid + methanol [Koschorreck 2010]; tributyrin + H2O -> ? [Koschorreck 2010]; tricaprylin + H2O -> ? [Koschorreck 2010]; triolein + H2O -> ? [Koschorreck 2010]; tripalmitin + H2O -> ? [Koschorreck 2010]; tristearin + H2O -> ? [Koschorreck 2010]
KM in Alternaria brassicicola: comparison of kinetics of cutinases from different organisms, overview [Baker 2012]; 0.00196 mM for 4-nitrophenyl butyrate (pH 7.5, 25°C) [Baker 2012]
kcat in Alternaria brassicicola: 0.022 s-1 for 4-nitrophenyl butyrate (pH 7.5, 25°C) [Baker 2012]
kcat/KM in Alternaria brassicicola: 0.0162 mM-1 s-1 for 4-nitrophenyl butyrate (pH 7.5, 25°C) [Baker 2012]
Specific activity in Alternaria brassicicola: 2.77 µmol/min/mg (carrier bound CUTAB1 with tributyrin as substrate, in 40 ml of 50 mM potassium phosphate buffer, pH 5.5 containing 25% ethanol, at 8°C, for 40 H) [Koschorreck 2010]; 10 µmol/min/mg (crude extract, in 0.1 M Tris-HCl buffer, pH 8.0 with 0.5% (v/v) Triton X-100 and 0.1% (w/v) gum arabic) [Koschorreck 2010]; 17 µmol/min/mg (1.6fold purified enzyme, with 4-nitrophenyl palmitate as substrate, in 0.1 M Tris-HCl buffer, pH 8.0 with 0.5% (v/v) Triton X-100 and 0.1% (w/v) gum arabic) [Koschorreck 2010]; 17 µmol/min/mg (wild-type, with 4-nitrophenyl palmitate as substrate, in 0.1 M Tris-HCl buffer, pH 8.0 with 0.5% (v/v) Triton X-100 and 0.1% (w/v) gum arabic) [Koschorreck 2010]; 30 µmol/min/mg (wild-type, with tripalmitin as substrate, in 0.1 M Tris-HCl buffer, pH 8.0 with 0.5% (v/v) Triton X-100 and 0.1% (w/v) gum arabic) [Koschorreck 2010]; 41 µmol/min/mg (wild-type, with methyl acetate as substrate, in 0.1 M Tris-HCl buffer, pH 8.0 with 0.5% (v/v) Triton X-100 and 0.1% (w/v) gum arabic) [Koschorreck 2010]; 47 µmol/min/mg (wild-type, with tristearin as substrate, in 0.1 M Tris-HCl buffer, pH 8.0 with 0.5% (v/v) Triton X-100 and 0.1% (w/v) gum arabic) [Koschorreck 2010]; 66 µmol/min/mg (mutant A84F, with tripalmitin as substrate, in 0.1 M Tris-HCl buffer, pH 8.0 with 0.5% (v/v) Triton X-100 and 0.1% (w/v) gum arabic) [Koschorreck 2010]; 77 µmol/min/mg (mutant A84F, with tristearin as substrate, in 0.1 M Tris-HCl buffer, pH 8.0 with 0.5% (v/v) Triton X-100 and 0.1% (w/v) gum arabic) [Koschorreck 2010]; 125 µmol/min/mg (wild-type, with ethyl caprylate as substrate, in 0.1 M Tris-HCl buffer, pH 8.0 with 0.5% (v/v) Triton X-100 and 0.1% (w/v) gum arabic) [Koschorreck 2010]; 125 µmol/min/mg (wild-type, with methyl caproate as substrate, in 0.1 M Tris-HCl buffer, pH 8.0 with 0.5% (v/v) Triton X-100 and 0.1% (w/v) gum arabic) [Koschorreck 2010]; 129 µmol/min/mg (wild-type, with methyl caprylate as substrate, in 0.1 M Tris-HCl buffer, pH 8.0 with 0.5% (v/v) Triton X-100 and 0.1% (w/v) gum arabic) [Koschorreck 2010]; 145 µmol/min/mg (wild-type, with methyl myristate as substrate, in 0.1 M Tris-HCl buffer, pH 8.0 with 0.5% (v/v) Triton X-100 and 0.1% (w/v) gum arabic) [Koschorreck 2010]; 157 µmol/min/mg (wild-type, with methyl propionate as substrate, in 0.1 M Tris-HCl buffer, pH 8.0 with 0.5% (v/v) Triton X-100 and 0.1% (w/v) gum arabic) [Koschorreck 2010]; 161 µmol/min/mg (wild-type, with methyl decanoate as substrate, in 0.1 M Tris-HCl buffer, pH 8.0 with 0.5% (v/v) Triton X-100 and 0.1% (w/v) gum arabic) [Koschorreck 2010]
Specific activity in Alternaria brassicicola: 188 µmol/min/mg (mutant A84F, with 4-nitrophenyl palmitate as substrate, in 0.1 M Tris-HCl buffer, pH 8.0 with 0.5% (v/v) Triton X-100 and 0.1% (w/v) gum arabic) [Koschorreck 2010]; 197 µmol/min/mg (wild-type, with methyl laurate as substrate, in 0.1 M Tris-HCl buffer, pH 8.0 with 0.5% (v/v) Triton X-100 and 0.1% (w/v) gum arabic) [Koschorreck 2010]; 257 µmol/min/mg (wild-type, with methyl butyrate as substrate, in 0.1 M Tris-HCl buffer, pH 8.0 with 0.5% (v/v) Triton X-100 and 0.1% (w/v) gum arabic) [Koschorreck 2010]; 281 µmol/min/mg (wild-type, with ethyl butyrate as substrate, in 0.1 M Tris-HCl buffer, pH 8.0 with 0.5% (v/v) Triton X-100 and 0.1% (w/v) gum arabic) [Koschorreck 2010]; 454 µmol/min/mg (wild-type, with triolein as substrate, in 0.1 M Tris-HCl buffer, pH 8.0 with 0.5% (v/v) Triton X-100 and 0.1% (w/v) gum arabic) [Koschorreck 2010]; 586 µmol/min/mg (mutant A84F, with triolein as substrate, in 0.1 M Tris-HCl buffer, pH 8.0 with 0.5% (v/v) Triton X-100 and 0.1% (w/v) gum arabic) [Koschorreck 2010]; 948 µmol/min/mg (mutant A84F, with 4-nitrophenyl butyrate as substrate, in 0.1 M Tris-HCl buffer, pH 8.0 with 0.5% (v/v) Triton X-100 and 0.1% (w/v) gum arabic) [Koschorreck 2010]; 1057 µmol/min/mg (wild-type, with 4-nitrophenyl butyrate as substrate, in 0.1 M Tris-HCl buffer, pH 8.0 with 0.5% (v/v) Triton X-100 and 0.1% (w/v) gum arabic) [Koschorreck 2010]; 1286 µmol/min/mg (wild-type, with tricaprylin as substrate, in 0.1 M Tris-HCl buffer, pH 8.0 with 0.5% (v/v) Triton X-100 and 0.1% (w/v) gum arabic) [Koschorreck 2010]; 2019 µmol/min/mg (mutant A84F, with tricaprylin as substrate, in 0.1 M Tris-HCl buffer, pH 8.0 with 0.5% (v/v) Triton X-100 and 0.1% (w/v) gum arabic) [Koschorreck 2010]; 3302 µmol/min/mg (wild-type, with tributyrin as substrate, in 0.1 M Tris-HCl buffer, pH 8.0 with 0.5% (v/v) Triton X-100 and 0.1% (w/v) gum arabic) [Koschorreck 2010]; 4394 µmol/min/mg (mutant A84F, with tributyrin as substrate, in 0.1 M Tris-HCl buffer, pH 8.0 with 0.5% (v/v) Triton X-100 and 0.1% (w/v) gum arabic) [Koschorreck 2010]

References:
[Ternstrom 2005] Ternstrom, T.; Svendsen, A.; Akke, M.; Adlercreutz, P. Unfolding and inactivation of cutinases by AOT and guanidine hydrochloride (2005), Biochim. Biophys. Acta, 1748, 74-83.
[Nielsen 2005] Nielsen, A.D.; Arleth, L.; Westh, P. Interactions of Humicola insolens cutinase with an anionic surfactant studied by small-angle neutron scattering and isothermal titration calorimetry (2005), Langmuir, 21, 4299-4307.
[Hunsen 2008] Hunsen, M.; Abul, A.; Xie, W.; Gross, R. Humicola insolens cutinase-catalyzed lactone ring-opening polymerizations: kinetic and mechanistic studies (2008), Biomacromolecules, 9, 518-522.
[Nielsen 2007] Nielsen, A.D.; Borch, K.; Westh, P. Thermal stability of Humicola insolens cutinase in aqueous SDS (2007), J. Phys. Chem. B, 111, 2941-2947.
[Hunsen 2007] Hunsen, M.; Azim, A.; Mang, H.; Wallner, S.R.; Ronkvist, A.; Xie, W.; Gross, R.A. A cutinase with polyester synthesis activity (2007), Macromolecules, 40, 148-150.
[Nyon 2008] Nyon, M.P.; Rice, D.W.; Berrisford, J.M.; Huang, H.; Moir, A.J.; Craven, C.J.; Nathan, S.; Mahadi, N.M.; Abu Bakar, F.D. Crystallization and preliminary X-ray analysis of recombinant Glomerella cingulata cutinase (2008), Acta Crystallogr. Sect. F, 64, 504-508.
[Nyon 2009] Nyon, M.P.; Rice, D.W.; Berrisford, J.M.; Hounslow, A.M.; Moir, A.J.; Huang, H.; Nathan, S.; Mahadi, N.M.; Bakar, F.D.; Craven, C.J. Catalysis by Glomerella cingulata cutinase requires conformational cycling between the active and inactive states of its catalytic triad (2009), J. Mol. Biol., 385, 226-235.
[Pio 2009] Pio, T.; Macedo, G. Cutinases: Properties and industrial applications (2009), Adv. Appl. Microbiol., 66, 77-95.
[Koschorreck 2010] Koschorreck, K.; Liu, D.; Kazenwadel, C.; Schmid, R.D.; Hauer, B. Heterologous expression, characterization and site-directed mutagenesis of cutinase CUTAB1 from Alternaria brassicicola (2010), Appl. Microbiol. Biotechnol., 87, 991-997.
[Baker 2012] Baker, P.; Poultney, C.; Liu, Z.; Gross, R.; Montclare, J. Identification and comparison of cutinases for synthetic polyester degradation (2012), Appl. Microbiol. Biotechnol., 93, 229-240.
[Herrero Acero 2011] Herrero Acero, E.; Ribitsch, D.; Steinkellner, G.; Gruber, K.; Greimel, K.; Eiteljoerg, I.; Trotscha, E.; Wei, R.; Zimmermann, W.; Zinn, M.; Cavaco-Paulo, A.; Freddi, G.; Schwab, H.; Guebitz, G. Enzymatic surface hydrolysis of PET: Effect of structural diversity on kinetic properties of cutinases from Thermobifida (2011), Macromolecules, 44, 4632-4640.
[Chen 2013] Chen, S.; Su, L.; Chen, J.; Wu, J. Cutinase: characteristics, preparation, and application (2013), Biotechnol. Adv., 31, 1754-1767.
[Herrero Acero 2013] Herrero Acero, E.; Ribitsch, D.; Dellacher, A.; Zitzenbacher, S.; Marold, A.; Steinkellner, G.; Gruber, K.; Schwab, H.; Guebitz, G.M. Surface engineering of a cutinase from Thermobifida cellulosilytica for improved polyester hydrolysis (2013), Biotechnol. Bioeng., 110, 2581-2590.
[Kazenwadel 2012] Kazenwadel, C.; Eiben, S.; Maurer, S.; Beuttler, H.; Wetzl, D.; Hauer, B.; Koschorreck, K. Thiol-functionalization of acrylic ester monomers catalyzed by immobilized Humicola insolens cutinase (2012), Enzyme Microb. Technol., 51, 9-15.
[Seman 2014] Seman, W.M.; Bakar, S.A.; Bukhari, N.A.; Gaspar, S.M.; Othman, R.; Nathan, S.; Mahadi, N.M.; Jahim, J.; Murad, A.M.; Bakar, F.D. High level expression of Glomerella cingulata cutinase in dense cultures of Pichia pastoris grown under fed-batch conditions (2014), J. Biotechnol., 184, 219-228.
[Chin 2013] Chin, I.S.; Abdul Murad, A.M.; Mahadi, N.M.; Nathan, S.; Abu Bakar, F.D. Thermal stability engineering of Glomerella cingulata cutinase (2013), Protein Eng. Des. Sel., 26, 369-375.
[Ribitsch 2015] Ribitsch, D.; Herrero Acero, E.; Przylucka, A.; Zitzenbacher, S.; Marold, A.; Gamerith, C.; Tscheliessnig, R.; Jungbauer, A.; Rennhofer, H.; Lichtenegger, H.; Amenitsch, H.; Bonazza, K.; Kubicek, C.P.; Druzhinina, I.S.; Guebitz, G.M. Enhanced cutinase-catalyzed hydrolysis of polyethylene terephthalate by covalent fusion to hydrophobins (2015), Appl. Environ. Microbiol., 81, 3586-3592 .
[Danso 2018] Danso, D.; Schmeisser, C.; Chow, J.; Zimmermann, W.; Wei, R.; Leggewie, C.; Li, X.; Hazen, T.; Streit, W.R. New insights into the function and global distribution of polyethylene terephthalate (PET)-degrading bacteria and enzymes in marine and terrestrial metagenomes (2018), Appl. Environ. Microbiol., 84, e02773-17 .
[Shirke 2017] Shirke, A.N.; Butterfoss, G.L.; Saikia, R.; Basu, A.; de Maria, L.; Svendsen, A.; Gross, R.A. Engineered Humicola insolens cutinase for efficient cellulose acetate deacetylation (2017), Biotechnol. J., 12, 1700188 .
[Pellis 2016] Pellis, A.; Ferrario, V.; Zartl, B.; Brandauer, M.; Gamerith, C.; Herrero Acero, E.; Ebert, C.; Gardossi, L.; Guebitz, G. Enlarging the tools for efficient enzymatic polycondensation Structural and catalytic features of cutinase 1 from Thermobifida cellulosilytica (2016), Catal. Sci. Technol., 6, 3430-3442 .
[Gamerith 2017] Gamerith, C.; Vastano, M.; Ghorbanpour, S.M.; Zitzenbacher, S.; Ribitsch, D.; Zumstein, M.T.; Sander, M.; Herrero Acero, E.; Pellis, A.; Guebitz, G.M. Enzymatic degradation of aromatic and aliphatic polyesters by P. pastoris expressed cutinase 1 from Thermobifida cellulosilytica (2017), Front. Microbiol., 8, 938 .
[Hong 2019] Hong, R.; Su, L.; Wu, J. Cutinases catalyze polyacrylate hydrolysis and prevent their aggregation (2019), Polym. Degrad. Stab., 159, 23-30 .